Possible Homo sapiens genes, matched automatically to the figure's text: IL6, GLA, STAT3, E2F1
Possible Mus musculus genes, matched automatically to the figure's text: Il6, Gla, Stat3, E2f1, Bc1

Caption: Schematic summary of probably molecular mechanisms of inhibition by GLA in MM
Paper: Glaucocalyxin A suppresses multiple myeloma progression in vitro and in vivo through inhibiting the activation of STAT3 signaling pathway. Mei Li, et al. Cancer Cell Int. 2021;21:683. PMC8684694, F7
Pathway figure: Glaucocalyxin A suppresses multiple myeloma progression in vitro and in vivo through inhibiting the activation of STAT3 signaling pathway
